# Chlorethoxyfos
KEGG compound C18677

[Properties]
- Formula: C6H11Cl4O3PS
- Exact mass: 333.8921
- Mol weight: 336.00

[Classification]
- Pesticides > Pesticides > Insecticides > Organophosphorus insecticides

[Cross-references]
- CAS: 54593-83-8
- PubChem: 124489351
